Negative regulation of RIG-I-mediated innate antiviral signaling by SEC14L1 (Human)
Organism: Homo sapiens
Type: Gene Ontology causal activity model
Gene products: MAVS, RIGI, SEC14L1

Activities in causal order:
1. protein sequestering activity, enabled by SEC14L1 [direct assay: PMID 23843640]
   input: RIGI [PMID 23843640]
   occurs in: cytoplasm [PMID 23843640]
   part of: negative regulation of cytoplasmic pattern recognition receptor signaling pathway [PMID 23843640]
   directly negatively regulates (-) step 3 (MAVS molecular condensate scaffold activity) [direct assay: PMID 23843640]
2. pattern recognition receptor activity, enabled by RIGI [direct assay: PMID 25119032]
   occurs in: cytoplasm [PMID 15208624]
   part of: cytoplasmic pattern recognition receptor signaling pathway [PMID 19576794]
   directly positively regulates (+) step 3 (MAVS molecular condensate scaffold activity) [direct assay: PMID 16127453]
3. molecular condensate scaffold activity, enabled by MAVS [direct assay: PMID 27992402]
   occurs in: mitochondrial membrane [PMID 20451243]
   part of: cytoplasmic pattern recognition receptor signaling pathway [PMID 16125763]